MNXR177223: RXN-8409.c

Reaction: H(+) + methanol + PROTEIN-C-TERMINAL-S-ETC-CYSTEINE = PROTEIN-C-TERMINAL-S-FARNESYL-L-CYSTEINE + H2O
Mass and charge balanced.
EC numbers: 3.1.1.-

The same reaction in each source database:
- ModelSEED rxn24904 (RXN-8409.c): H2O + PROTEIN-C-TERMINAL-S-FARNESYL-L-CYSTEINE = H+ + Methanol + PROTEIN-C-TERMINAL-S-ETC-CYSTEINE
